Equation: (S)-muconolactone = (4,5-dihydro-5-oxofuran-2-yl)-acetate
Left side:
- (S)-muconolactone [(S)-5-oxo-2,5-dihydro-2-furylacetate]: CHEBI:58736; formula C6H5O4, charge -1; SMILES O=C([O-])C[C@H]1C=CC(=O)O1
Right side:
- (4,5-dihydro-5-oxofuran-2-yl)-acetate [5-oxo-4,5-dihydro-2-furylacetate]: CHEBI:58425; formula C6H5O4, charge -1; SMILES O=C([O-])CC1=CCC(=O)O1
Reaction SMILES (left to right): O=C([O-])C[C@H]1C=CC(=O)O1>>O=C([O-])CC1=CCC(=O)O1
Status: approved, chemically balanced.

Enzymes curated in Swiss-Prot (7 proteins, 6 organisms):
- Pseudomonas putida (Arthrobacter siderocapsulatus): catC (P00948; experimental; PMID:5330966)
- Acinetobacter baylyi (strain ATCC 33305 / BD413 / ADP1): catC (Q43932; by similarity)
- Acinetobacter lwoffii: catC1 (O33947; by similarity); catC2 (O33951; by similarity)
- Cupriavidus pinatubonensis (strain JMP 134 / LMG 1197) (Cupriavidus necator (strain JMP 134)): catC (P80573; by similarity)
- Pseudomonas aeruginosa (strain ATCC 15692 / DSM 22644 / CIP 104116 / JCM 14847 / LMG 12228 / 1C / PRS 101 / PAO1): catC (Q9I0X4; by similarity)
- Rhodococcus opacus (Nocardia opaca): catC (P95609; by similarity)

Literature: PMID:5330966

Enzyme classification: EC 5.3.3.4, muconolactone Delta-isomerase
Gene Ontology function: GO:0016159 muconolactone delta-isomerase activity
Cross-references: MetaCyc MUCONOLACTONE-DELTA-ISOMERASE-RXN; KEGG R06990
Rhea entry RHEA:12348.
